Organism: Megalops atlanticus (Tarpon) (Clupea gigantea)

Member: Cytochrome c oxidase subunit 1, gene mt-co1, UniProt P29648, EC 7.1.1.9
  4 Fe(II)-[cytochrome c] + O2 + 8 H(+)(in) => 4 Fe(III)-[cytochrome c] + 2 H2O + 4 H(+)(out) [RHEA:11436]
  Cofactors: heme, Cu cation
  Location: Mitochondrion inner membrane; Multi-pass membrane protein
  Function: Component of the cytochrome c oxidase, the last enzyme in the mitochondrial electron transport chain which drives oxidative phosphorylation. The respiratory chain contains 3 multisubunit complexes succinate dehydrogenase (complex II, CII), ubiquinol-cytochrome c oxidoreductase (cytochrome b-c1 complex, complex III, CIII) and cytochrome c oxidase (complex IV, CIV), that cooperate to transfer electrons derived from NADH and succinate to molecular oxygen, creating an electrochemical gradient over the inner membrane that drives transmembrane transport and the ATP synthase. Cytochrome c oxidase is the component of the respiratory chain that catalyzes the reduction of oxygen to water. Electrons originating from reduced cytochrome c in the intermembrane space (IMS) are transferred via the dinuclear copper A center (CU(A)) of subunit 2 and heme A of subunit 1 to the active site in subunit 1, a binuclear center (BNC) formed by heme A3 and copper B (CU(B)). The BNC reduces molecular oxygen to 2 water molecules using 4 electrons from cytochrome c in the IMS and 4 protons from the mitochondrial matrix.
  Evidence for the pathway: by similarity

Pathway: oxidative phosphorylation (energy metabolism) in Megalops atlanticus (Tarpon) (Clupea gigantea).
